Pathway: L-threonine biosynthesis
Organism: Clostridium botulinum (strain Loch Maree / Type A3)

Class: Amino-acid biosynthesis

Sub-pathway: L-threonine from L-aspartate
Step 4 of 5: Homoserine kinase, gene thrB (CLK_1103), UniProt B1KS25, EC 2.7.1.39
  L-homoserine + ATP = O-phospho-L-homoserine + ADP + H(+) [RHEA:13985]
  Location: Cytoplasm
  Function: Catalyzes the ATP-dependent phosphorylation of L-homoserine to L-homoserine phosphate.
  Evidence for the pathway: by sequence model
